Protein: Fmr1 (fragile X messenger ribonucleoprotein 1)
Species: Mus musculus
Database: PhosphoSitePlus regulatory sites
Protein type: Nucleolus; RNA-binding; Translation
UniProt: P35922

Modified sites with a known effect (5):
- S499 phosphorylation: NSEASNAsETESDHR | domain FXMRP1_C_core | function: protein stabilization; molecular association, regulation; ubiquitination; phosphorylation | process: neural plasticity; translation, altered; translation, induced; translation, inhibited | protein binding: APC (induced); CDH1 (induced); CDH1 (disrupted); RCAN1 (induced) | note: inhibits ubiquitination | PMID 14570712; 18160642; 18474609; 22099464; 22863780; 25913861; 27957526; 31118285; 37120096
- R533 methylation: RRGDGRRrRGGGRGQ | domain FXMRP1_C_core | function: molecular association, regulation | other binding: RNA (disrupted) | note: methylation inhibits sc1 RNA binding;  R533 and R538 determine association with polyribosomes;  methylation doesnot inhibit AATYK mRNA association;  different RNAs have distinct molecular requirements for binding to FMR1 | PMID 20064924
- R538 methylation: RRRRGGGrGQGGRGR | domain FXMRP1_C_core | function: molecular association, regulation | other binding: RNA (disrupted) | note: methylation inhibits sc1 RNA binding;  R533 and R538 determine association with polyribosomes;  methylation doesnot inhibit AATYK mRNA association;  different RNAs have distinct molecular requirements for binding to FMR1 | PMID 20064924
- R543 methylation: GGRGQGGrGRGGGFK | domain FXMRP1_C_core | function: molecular association, regulation | other binding: RNA (disrupted) | note: methylation inhibits sc1 RNA binding;  R533 and R538 determine association with polyribosomes;  methylation doesnot inhibit AATYK mRNA association;  different RNAs have distinct molecular requirements for binding to FMR1 | PMID 20064924
- R545 methylation: RGQGGRGrGGGFKGN | domain FXMRP1_C_core | function: molecular association, regulation | other binding: RNA (disrupted) | note: methylation inhibits sc1 RNA binding;  R533 and R538 determine association with polyribosomes;  methylation doesnot inhibit AATYK mRNA association;  different RNAs have distinct molecular requirements for binding to FMR1 | PMID 20064924
